THI74 (SGD:S000002846)
Organism: Saccharomyces cerevisiae S288C
Type: Gene Ontology causal activity model

Annotated activities:
- THI74 has no recorded biological process [no data found: GO_REF:0000015]
- THI74 has no recorded molecular function [no data found: GO_REF:0000015]
Other statements:
- THI74 (located in fungal-type vacuole) [high throughput direct assay: PMID 26928762]
- THI74 (located in mitochondrion) [direct assay: PMID 16850348]